Reaction: UDP + beta-D-GlcNA-(1->6)-beta-D-Gal-(1->4)-beta-D-GlcNAc-(1->3)-beta-D-Gal-(1->4)-beta-D-Glc-(1<->1)-ceramide = UDP-N-acetyl-alpha-D-glucosamine + Lactotetraosylceramides
Not balanced or not checked.
Compounds:
- UDP (MNXM1102128; chebi:58223), C9H11N2O12P2, charge -3, SMILES O=C1C=CN([C@@H]2O[C@H](COP(=O)([O-])OP(=O)([O-])[O-])[C@@H](O)[C@H]2O)C(=O)N1
- beta-D-GlcNA-(1->6)-beta-D-Gal-(1->4)-beta-D-GlcNAc-(1->3)-beta-D-Gal-(1->4)-beta-D-Glc-(1<->1)-ceramide (MNXM736734; chebi:16506), C53H92N3O28*, charge 0, SMILES [*]C(=O)N[C@@H](CO[C@@H]1O[C@H](CO)[C@@H](O[C@@H]2O[C@H](CO)[C@H](O)[C@H](O[C@@H]3O[C@H](CO)[C@@H](O[C@@H]4O[C@H](CO[C@@H]5O[C@H](CO)[C@@H](O)[C@H](O)[C@H]5NC(C)=O)[C@H](O)[C@H](O)[C@H]4O)[C@H](O)[C@H]3NC(C)=O)[C@H]2O)[C@H](O)[C@H]1O)[C@H](O)/C=C/CCCCCCCCCCCCC
- UDP-N-acetyl-alpha-D-glucosamine (MNXM1104529; chebi:57705), C17H25N3O17P2, charge -2, SMILES CC(=O)N[C@H]1[C@@H](OP(=O)([O-])OP(=O)([O-])OC[C@H]2O[C@@H](N3C=CC(=O)NC3=O)[C@H](O)[C@@H]2O)O[C@H](CO)[C@@H](O)[C@@H]1O
- Lactotetraosylceramides (MNXM527864; seedM:cpd27395), C45H79N2O23*, charge 0, SMILES [*]C(=O)N[C@@H](CO[C@@H]1O[C@H](CO)[C@@H](O[C@@H]2O[C@H](CO)[C@H](O)[C@H](O[C@@H]3O[C@H](CO)[C@@H](O[C@@H]4O[C@H](CO)[C@H](O)[C@H](O)[C@H]4O)[C@H](O)[C@H]3NC(C)=O)[C@H]2O)[C@H](O)[C@H]1O)[C@H](O)/C=C/CCCCCCCCCCCCC

The same reaction in each source database:
- ModelSEED: UDP-N-acetylglucosamine + Lactotetraosylceramides = UDP + N-ACETYL-D-GLUCOSAMINYL-ETCETERA-GLUCOSY

Names: uridine diphosphoacetylglucosamine-acetyllactosaminide beta1->6-acetylglucosaminyltransferase; 2.4.1.164-RXN.c; UDP-N-acetyl-D-glucosamine:D-galactosyl-(1->4)-N-acetyl-beta-D-glucosaminyl-(1->3)-beta-D-galactosyl-(1->4)-beta-D-glucosyl(1<->1)ceramide 6-beta-N-acetylglucosaminyltransferase; UDP-N-acetyl-D-glucosamine:D-galactosyl-(1->4)-N-acetyl-beta-D-glucosaminyl-(1->3)-beta-D-galactosyl-(1->4)-beta-D-glucosyl-(1<->1)-ceramide 6-beta-N-acetylglucosaminyltransferase; UDP-N-acetyl-D-glucosamine:D-galactosyl-1,4-N-acetyl-beta-D-glucosaminyl-1,3-beta-D-galactosyl-1,4-beta-D-glucosylceramide beta-1,6-N-acetylglucosaminyltransferase; galactosyl-N-acetylglucosaminylgalactosylglucosyl-ceramide beta-1,6-N-acetylglucosaminyltransferase
EC numbers: 2.4.1.164 (Transferred entry: 2.4.1.150)
Source identifiers: ModelSEED rxn17538
MetaNetX MNXR174093
